# ABL1
Type: protein
Organism: Homo sapiens
Identifier: P00519
Protein name: Tyrosine-protein kinase ABL1

Curated causal relations that act on it:
1. ABI1 (Abl interactor 1) up-regulates ABL1 by binding.
  Evidence (PMID 9010225; Homo sapiens): Our results are in agreement with previous report showing that abi-1, the putative mouse homologue of e3b1, is a abl binding protein
2. ATM (Serine-protein kinase ATM) up-regulates ABL1 by binding.
  Evidence (PMID 9168117; Homo sapiens): Our results demonstrate that the sh3 domain of c-abl interacts with a dpapnpphfp motif (residues 1,373-1,382) of atm.These findings indicate that atm is involved in the activation of c-abl by dna damag
3. CDON (Cell adhesion molecule-related/down-regulated by oncogenes) up-regulates the activity of ABL1 by binding.
  Evidence (PMID 19470755; Homo sapiens, myoblast): Abl binds a proline-rich motif in cdo via its sh3 domain, and these regions of abl and cdo are required for their promyogenic effects. Cdo is important for full abl kinase activity
4. GRB2 (Growth factor receptor-bound protein 2) up-regulates ABL1 by binding.
  Evidence (PMID 8402896; Homo sapiens, leukemia cell; GRB2 binds BCR-ABL with SH2 domain): We demonstrate that bcr-abl exists in a complex with grb-2 in vivo. Binding of grb-2 to bcr-abl is mediated by the direct interaction of the grb-2 sh2 domain with a phosphorylated tyrosine, y177, within the bcr first exon.
5. NTRK1 (High affinity nerve growth factor receptor) up-regulates ABL1 by binding.
  Evidence (PMID 10708759; Homo sapiens): Autophosphorylated trka binds directly to plc?, Abl, and shc.
6. RFX1 (MHC class II regulatory factor RFX1) up-regulates ABL1 by binding.
  Evidence (PMID 9583676; Homo sapiens): We show that rfxi and c-abl are in direct interaction, in vitro and in cell extracts, through the rfxi proline rich (pxxp) motif and the c-abl sh3 domain. Remarkably, this interaction significantly potentiates c-abl but not v-abl auto-kinase activity
7. ABL1 (Tyrosine-protein kinase ABL1) up-regulates the activity of ABL1 by phosphorylation at Tyr393 (RLMTGDTyTAHAGAK), Tyr393 (FGLSRLMtGDTYTAH).
  Evidence (PMID 8441409; Homo sapiens, leukemia cell): Sh1 domain autophosphorylation of p210 bcr/abl is required for transformation but not growth factor independence.
  Evidence (PMID 11781820; Homo sapiens): Phosphorylation of tyr412 can occur autocatalytically by a trans-mechanism and cause activation of otherwise inactive c-abl, suggesting a positive feedback loop on c-abl activity.
  Evidence (PMID 10964922; Homo sapiens): We demonstrate here that autophosphorylation of ABL1 is intermolecular and stimulates Abl catalytic activity.
8. ATM (Serine-protein kinase ATM) up-regulates ABL1 by phosphorylation at Ser446 (PYPGIDLsQVYELLE).
  Evidence (PMID 9168116; Homo sapiens, neuron): Ataxia telangiectasia mutant protein activates c-abl tyrosine kinase in response to ionizing radiation. Atm kinase domain corrects this defect, as it phosphorylates the c-abl tyrosine kinase in vitro at ser 465, leading to the activation of c-abl.
9. BRAF (Serine/threonine-protein kinase B-raf) up-regulates the activity of ABL1 by phosphorylation.
  Evidence (PMID 28368422; Homo sapiens): BRAF V600E activates Abl and Arg. Rather, BRAF V600E, a serine threonine kinase, induced Abl threonine phosphorylation (XREF_FIG), and tyrosine phosphorylation of kinase-inactive Abl or Arg, which lack the ability to autophosphorylate (XREF_FIG).
10. ERBB2 (Receptor tyrosine-protein kinase erbB-2) up-regulates the activity of ABL1 by phosphorylation.
  Evidence (PMID 19275932; Homo sapiens): In this study, we show that Abl kinase SH2 domains bind directly to Her-2, and like PDGFR-beta, Her-2 directly phosphorylates c-Abl.
11. MST1R (Macrophage-stimulating protein receptor) up-regulates the activity of ABL1 by phosphorylation.
  Evidence (PMID 35569509): This suggests that by interacting with Sdc4, either directly or indirectly, RON is activated via transphosphorylation when clustered, engages the ABL1 SH2 domain, and activates ABL1 by phosphorylation.
12. PDGFRB (Platelet-derived growth factor receptor beta) up-regulates the activity of ABL1 by phosphorylation at Tyr226 (KRNKPTVyGVSPNYD), Tyr393 (RLMTGDTyTAHAGAK).
  Evidence (PMID 19275932; Homo sapiens): Here, we show that PDGFR-beta-phosphorylation of Abl kinases has functional consequences as PDGFR-beta phosphorylates Abl kinases on Y245 and Y412, sites known to be required for activation of Abl kinases.
13. PRKDC (DNA-dependent protein kinase catalytic subunit) up-regulates the activity of ABL1 by phosphorylation.
  Evidence (PMID 9109492; Homo sapiens): We show that DNA-PK phosphorylates and activates c-Abl in vitro.
14. SRC (Proto-oncogene tyrosine-protein kinase Src) up-regulates the activity of ABL1 by phosphorylation at Tyr393 (RLMTGDTyTAHAGAK), Tyr226 (KRNKPTVyGVSPNYD).
  Evidence (PMID 11847100; Homo sapiens): c-Src-induced c-Abl activation involves phosphorylation of Y245 and Y412, two residues required for c-Abl mitogenic function.
15. PSTPIP1 (Proline-serine-threonine phosphatase-interacting protein 1) down-regulates ABL1 (indirect).
  Evidence (PMID 11163214; Homo sapiens): Cytoskeletal protein pstpip1 directs the pest-type protein tyrosine phosphatase to the c-abl kinase to mediate abl dephosphorylationSeveral experiments suggest that the PEST-type PTPs negatively regulate c-Abl activity
16. NCK1 (SH2/SH3 adapter protein NCK1) down-regulates the activity of ABL1 by binding.
  Evidence (PMID 11494134; Homo sapiens): We also show that overexpression of nck could repress the phosphorylation of cbl by abl in vivo. Studies with nck mutants suggested that the nck sh2 domain is responsible for inhibiting the activity of abl toward both cbl and nck itself, most likely by competing with the abl sh2 for tyrosine-phosphorylated binding sites
17. RB1 (Retinoblastoma-associated protein) down-regulates ABL1 by binding.
  Evidence (PMID 8242749; Homo sapiens): A domain in the c-terminus of rb, outside of the a/b pocket, binds to the atp-binding lobe of the c-abl tyrosine kinase, resulting in kinase inhibition.
18. RYBP (RING1 and YY1-binding protein) down-regulates ABL1 by binding.
  Evidence (PMID 8943360; Homo sapiens): We identified a novel protein, aap1 (abl-associated protein 1), that associates with these c-abl domains and fails to bind to the sh3 domain in the activated oncoprotein bcrabl. we conclude that aap1 inhibits c-abl tyrosine kinase activity
19. 4-methyl-3-[[1-methyl-6-(3-pyridinyl)-4-pyrazolo[3,4-d]pyrimidinyl]amino]-N-[3-(trifluoromethyl)phenyl]benzamide (chemical) down-regulates ABL1 by chemical inhibition.
  Evidence (Other; Homo sapiens; Selleck)
20. AT9283 (chemical) down-regulates ABL1 by chemical inhibition.
  Evidence (Other; Homo sapiens; Selleck)
21. DCC-2036 (chemical) down-regulates ABL1 by chemical inhibition.
  Evidence (Other; Homo sapiens; Selleck)
22. PD173955 (chemical) down-regulates the activity of ABL1 by chemical inhibition.
  Evidence (PMID 22037378; in vitro): Our data set represents the most detailed comprehensive assessment of the reactivity of known and clinical kinase inhibitors across the kinome published to date.   The data also show that for at least 15 of the 27 kinases that are the primary, intended targets for the compounds tested and that are represented in the assay panel, selective inhibitors, as assessed by both absolute selectivity across the kinome and selectivity relative to the primary target, are among the 72 tested here.
23. [4-[2-(1H-indazol-3-yl)ethenyl]phenyl]-(1-piperazinyl)methanone (chemical) down-regulates ABL1 by chemical inhibition.
  Evidence (Other; Homo sapiens; Selleck)
24. [4-[2-(1H-indazol-3-yl)ethenyl]phenyl]-(1-piperazinyl)methanone (chemical) down-regulates the activity of ABL1 by chemical inhibition.
  Evidence (PMID 22037378; in vitro): Our data set represents the most detailed comprehensive assessment of the reactivity of known and clinical kinase inhibitors across the kinome published to date.   The data also show that for at least 15 of the 27 kinases that are the primary, intended targets for the compounds tested and that are represented in the assay panel, selective inhibitors, as assessed by both absolute selectivity across the kinome and selectivity relative to the primary target, are among the 72 tested here.
25. bosutinib (chemical) down-regulates ABL1 by chemical inhibition.
  Evidence (Other; Homo sapiens; Selleck)
26. bosutinib (chemical) down-regulates the activity of ABL1 by chemical inhibition.
  Evidence (PMID 22037378; in vitro): Our data set represents the most detailed comprehensive assessment of the reactivity of known and clinical kinase inhibitors across the kinome published to date.   The data also show that for at least 15 of the 27 kinases that are the primary, intended targets for the compounds tested and that are represented in the assay panel, selective inhibitors, as assessed by both absolute selectivity across the kinome and selectivity relative to the primary target, are among the 72 tested here.
27. dasatinib (anhydrous) (chemical) down-regulates the activity of ABL1 by chemical inhibition.
  Evidence (PMID 22037378; in vitro): Our data set represents the most detailed comprehensive assessment of the reactivity of known and clinical kinase inhibitors across the kinome published to date.   The data also show that for at least 15 of the 27 kinases that are the primary, intended targets for the compounds tested and that are represented in the assay panel, selective inhibitors, as assessed by both absolute selectivity across the kinome and selectivity relative to the primary target, are among the 72 tested here.
28. dasatinib (anhydrous) (chemical) down-regulates ABL1 by chemical inhibition.
  Evidence (Other; Homo sapiens; Selleck)
29. imatinib (chemical) down-regulates the activity of ABL1 by chemical inhibition.
  Evidence (PMID 22037378; in vitro): Our data set represents the most detailed comprehensive assessment of the reactivity of known and clinical kinase inhibitors across the kinome published to date.   The data also show that for at least 15 of the 27 kinases that are the primary, intended targets for the compounds tested and that are represented in the assay panel, selective inhibitors, as assessed by both absolute selectivity across the kinome and selectivity relative to the primary target, are among the 72 tested here.
30. imatinib (chemical) down-regulates ABL1 by chemical inhibition.
  Evidence (Other; Homo sapiens; Selleck;VIRAL ABL)
31. imatinib methanesulfonate (chemical) down-regulates ABL1 by chemical inhibition.
  Evidence (Other; Homo sapiens; Selleck;VIRAL ABL)
32. nilotinib (chemical) down-regulates the activity of ABL1 by chemical inhibition.
  Evidence (PMID 22037378; in vitro): Our data set represents the most detailed comprehensive assessment of the reactivity of known and clinical kinase inhibitors across the kinome published to date.   The data also show that for at least 15 of the 27 kinases that are the primary, intended targets for the compounds tested and that are represented in the assay panel, selective inhibitors, as assessed by both absolute selectivity across the kinome and selectivity relative to the primary target, are among the 72 tested here.
33. nocodazole (chemical) down-regulates ABL1 by chemical inhibition.
  Evidence (Other; Homo sapiens; Selleck)
34. ponatinib (chemical) down-regulates ABL1 by chemical inhibition.
  Evidence (Other; Homo sapiens; Selleck)
35. regorafenib (chemical) down-regulates the activity of ABL1 by chemical inhibition.
  Evidence (PMID 24756792; Homo sapiens): In biochemical in vitro or cell-based assays, Regorafenib or its major human active metabolites M-2 and M-5 inhibited the activity of RET,VEGFR 1-3, KIT, PDGFR-alpha, PDGFR-beta, FGFR1, FGFR2, TIE2, DDR2, TrkA, Eph2A, RAF-1, BRAF, BRAFV600E, SAPK2, PTK5, and Abl at concentrations that can be achieved clinically.
36. PTPN1 (Tyrosine-protein phosphatase non-receptor type 1) down-regulates ABL1 by dephosphorylation.
  Evidence (PMID 9566916; Homo sapiens): These results illustrate selectivity in the effects of ptps in a cellular context and suggest that ptp1b may function as a specific, negative regulator of p210 bcr-abl signalling in vivo.
37. PTPN12 (Tyrosine-protein phosphatase non-receptor type 12) down-regulates the activity of ABL1 by dephosphorylation at Tyr393 (RLMTGDTyTAHAGAK).
  Evidence (PMID 11163214; Chlorocebus aethiops, COS cell): Several experiments suggest that the pest-type ptps negatively regulate c-abl activity: c-abl was hyperphosphorylated in ptp-pest-deficient cells dephosphorylation of c-abl by pest-type ptp represents a novel mechanism by which c-abl activity is regulated.
  Evidence (PMID 11163214; Mus musculus): Several experiments suggest that the PEST-type PTPs negatively regulate c-Abl activity: c-Abl was hyperphosphorylated in PTP-PEST-deficient cells; disruption of the c-Abl-PSTPIP1-PEST-type PTP ternary complex by overexpression of PSTPIP1 mutants increased c-Abl phosphotyrosine content
38. PTPN13 (Tyrosine-protein phosphatase non-receptor type 13) down-regulates the activity of ABL1 by dephosphorylation at Tyr226 (KRNKPTVyGVSPNYD).
  Evidence (PMID 28924170; Homo sapiens): We also found that PTPN13 dephosphorylates and inhibits c-Abl. While the above results indicated that calpain-2 could cleave PTPN13 and that PTPN13 could dephosphorylate c-Abl at tyrosine 245, they did not determine whether calpain-2-mediated cleavage of PTPN13 resulted in its inactivation and increased tyrosine phosphorylation of c-Abl at tyrosine 245.
39. PTPRG (Receptor-type tyrosine-protein phosphatase gamma) down-regulates the activity of ABL1 by dephosphorylation at Tyr413 (TAPESLAyNKFSIKS).
  Evidence (PMID 25624455; in vitro): PTPRG activation by the P1-WD peptide affected the tyrosine phosphorylation of several signaling molecules. Data analysis identified 31 molecules whose phosphorylation was modified in a statistically significant manner (Table I). inhibition of ABL1, BMX, BTK, DAB1, ITGB1, JAK2, KDR, KIT, LIMK1, MET, PDGFRB, SHC1, and VCL correlates with tyrosine dephosphorylation. In contrast, SRC inhibition correlates with hyperphosphorylation of the inhibitory Tyr530 residue and with dephosphorylation of the activatory Tyr419. Moreover, CDK2 and CTTN inhibition correlates with a hyperphosphorylation of the inhibitory Tyr15 and Tyr470, respectively. In contrast, a subgroup of 13 proteins, including BLNK, DOK2, ERBB2, GRIN2B, INSR, PDGFRA, PRKCD, PXN, STAT1, STAT2, STAT3, STAT5A, and ZAP70, appears to be activated by PTPRG activity.
40. CLK1 (Dual specificity protein kinase CLK1) down-regulates ABL1 by phosphorylation at Thr735 (DTEWRSVtLPRDLQS).
  Evidence (PMID 18794806; Homo sapiens): Here, we identify clk1, clk4, mst1, mst2 and ttk (also known as mps1) as novel thr735 kinases in vitro / phosphorylation of thr735 in c-abl is critical for binding to 14-3-3
41. CLK4 (Dual specificity protein kinase CLK4) down-regulates ABL1 by phosphorylation at Thr735 (DTEWRSVtLPRDLQS).
  Evidence (PMID 18794806; Homo sapiens): Here, we identify clk1, clk4, mst1, mst2 and ttk (also known as mps1) as novel thr735 kinases in vitro / phosphorylation of thr735 in c-abl is critical for binding to 14-3-3
42. LATS2 (Serine/threonine-protein kinase LATS2) down-regulates the activity of ABL1 by phosphorylation at Thr178 (VYHYRINtASDGKLY).
  Evidence (PMID 23852372; in vitro): Inhibition of c-Abl by Lats2 was mediated through Lats2 interaction with and phosphorylation of c-Abl. Lats2 phosphorylates c-Abl at Thr197 in vitro.
43. PAK2 (Serine/threonine-protein kinase PAK 2) down-regulates ABL1 by phosphorylation at Ser619 (PTPPKRSsSFREMDG), Ser618 (APTPPKRsSSFREMD).
  Evidence (PMID 18161990; Homo sapiens): The interaction of c-abl with the abl interactor protein abi2 is shown to be negatively regulated by phosphorylation of serines 637 and 638. These serines are adjacent to the pxxp motif (ptppkrs637s638sfr) that binds the sh3 domain of abi. phosphorylation of c-abl by pak2 inhibits the interaction between the sh3 domain of abi2 and the pxxp motif of c-abl.
44. STK3 (Serine/threonine-protein kinase 3) down-regulates ABL1 by phosphorylation at Thr735 (DTEWRSVtLPRDLQS).
  Evidence (PMID 18794806; Homo sapiens): Here, we identify clk1, clk4, mst1, mst2 and ttk (also known as mps1) as novel thr735 kinases in vitro / phosphorylation of thr735 in c-abl is critical for binding to 14-3-3
45. STK3/4 (protein family: STK4, STK3) down-regulates ABL1 by phosphorylation.
  Evidence (PMID 18794806; Homo sapiens; inferred from 70% family members): Here, we identify clk1, clk4, mst1, mst2 and ttk (also known as mps1) as novel thr735 kinases in vitro / phosphorylation of thr735 in c-abl is critical for binding to 14-3-3
46. STK4 (Serine/threonine-protein kinase 4) down-regulates ABL1 by phosphorylation at Thr735 (DTEWRSVtLPRDLQS).
  Evidence (PMID 18794806; Homo sapiens): Here, we identify clk1, clk4, mst1, mst2 and ttk (also known as mps1) as novel thr735 kinases in vitro / phosphorylation of thr735 in c-abl is critical for binding to 14-3-3
47. TTK (Dual specificity protein kinase TTK) down-regulates ABL1 by phosphorylation at Thr735 (DTEWRSVtLPRDLQS).
  Evidence (PMID 18794806; Homo sapiens): Ttk phosphorylation of thr735 was associated with partial inhibition of nuclear targeting of c-abl.
48. CBL (E3 ubiquitin-protein ligase CBL) destabilizes ABL1 by ubiquitination.
  Evidence (PMID 20675402; Homo sapiens, leukemia cell): We found that while c-cbl e3 ligase induced ubiquitin-dependent degradation of mature and phosphorylated bcr-abl proteins
49. CDON/SPAG9 (complex: SPAG9, CDON) acts, with unknown effect, on ABL1 by binding.
  Evidence (PMID 19470755; Homo sapiens): We report that abl associates with both cdo and jlp during myoblast differentiation
50. SPAG9 (C-Jun-amino-terminal kinase-interacting protein 4) acts, with unknown effect, on ABL1 by binding; acting in CDON/SPAG9.
  Evidence (PMID 19470755; Homo sapiens, myoblast): We report that abl associates with both cdo and jlp during myoblast differentiation